thiocyanate degradation I (MetaCyc pathway)

1 reaction in ModelSEED biochemistry, ordered through shared intermediates.

1. H2O + Thiocyanate <=> H+ + H2S + Cyanate
  R521-RXN.c, rxn20733

Classes: Thiocyanate Degradation; Degradation/Utilization/Assimilation-Other; Degradation/Utilization/Assimilation